Inhibitors that target senescence-related drug-resistant lymphoma cells
Ageing microenvironment mediates lymphocyte carcinogenesis and lymphoma drug resistance: From mechanisms to clinical therapy (Review). Yue Zhang, et al. Int J Oncol. 2024 Jun;64(6). PMC11095602, F3

Inhibitors that target senescence-related drug-resistant lymphoma cells. Manipulating the target inhibitors of SA-β-gal/HSP90/26S protease/AURKA/Bcl-2/Bcl-xL and mTOR/NOTCH/JAK pathway inhibitors has been shown to be effective in treating lymphoma-resistant cells. In the ageing environment of lymphoma, PD-1 inhibitors restrain the combination of T-cells and drug-resistant cells. SA-β-gal, senescence-associated β-galactosidase; HSP, heat shock protein; PD-1, programmed cell death 1; PD-L1, PD-1 ligand 1; AURKA, aurora kinase A

Possible Homo sapiens genes, matched automatically to the figure's text: PDCD1, RPL17, CD274, BUB1B, MTOR, MYC, HSP90AA1, HSP90B1, TRAP1, HSP90AB1, ERVK-8, ERVK-10, ERVK-9, ERVK-21, ERVK-18, ERVK-25, ERVK-24, ERVK-19, AURKA, NOTCH1, NOTCH2, NOTCH3, NOTCH4, JAK1, JAK2, JAK3, TYK2, BCL2
